# AgaR2 - Lactobacillaceae

Organism: Lactobacillaceae
Source: RegPrecise 3
Regulator type: Transcription factor
Genomes: Lactobacillus johnsonii NCC 533 (7 genes); Pediococcus pentosaceus ATCC 25745 (8 genes); Lactobacillus helveticus DPC 4571 (2 genes); Lactobacillus rhamnosus GG (8 genes)
Most common sites: AAGTGGTTGCAACCAGTT, AGGTGGTACTAACCAGTT, AACTGGTACCAACCAGTT, AACTGGTTATAACCACTT, AAGTGGTACTAACCAGTT, ATGTGGTTGGTACCACGT

Regulated gene orthologs, most conserved first:
- agaR2 (N-acetylgalactosamine utilization transcriptional regulator AgaR2, GntR family): 4 of 4 genomes (LJ0116, PEPE_1756, lhv_0513, LGG_00332)
- agaA (N-acetylgalactosamine-6-phosphate deacetylase (EC 3.5.1.25)): 4 of 4 genomes (LJ0118, PEPE_1754, lhv_0514, LGG_00334)
- gadV (Predicted galactosamine disaccharide-specific PTS, EIIB component (EC 2.7.1.69)): 3 of 4 genomes (LJ0119, PEPE_1759, LGG_00337)
- gadW (Predicted galactosamine disaccharide-specific PTS, EIIC component (EC 2.7.1.69)): 3 of 4 genomes (LJ0120, PEPE_1758, LGG_00338)
- gadE (Predicted galactosamine disaccharide-specific PTS, EIID component (EC 2.7.1.69)): 3 of 4 genomes (LJ0121, PEPE_1757, LGG_00339)
- gadF (Predicted galactosamine disaccharide-specific PTS, EIIA component (EC 2.7.1.69)): 3 of 4 genomes (LJ0122, PEPE_1761, LGG_00340)
- agaS (Galactosamine-6-phosphate isomerase (EC 5.3.1.-)): 3 of 4 genomes (LJ0117, PEPE_1755, LGG_00333)
- LJ0015 (Conserved hypothetical protein): 1 of 4 genomes (PEPE_1760)
- bgaC (Beta-galactosidase (EC 3.2.1.23)): 1 of 4 genomes (LGG_00336)

Biological process: N-acetylgalactosamine utilization
Effector: N-acetylgalactosamine
Regulator family: GntR/Others
